4-O-Phosphohygromycin B
KEGG compound C19850

## Properties
Formula: C20H38N3O16P
Exact mass: 607.1990
Mol weight: 607.50

## Reactions
ATP + Hygromycin B <=> ADP + 4-O-Phosphohygromycin B (R09729, EC 2.7.1.163)

## Cross-references
PubChem: 135626317
